Equation: epoxyqueuosine(34) in tRNA + AH2 = queuosine(34) in tRNA + A + H2O
Participants:
- epoxyqueuosine(34) in tRNA: GENERIC:18582; reactive part epoxyqueuosine 5'-phosphate residue (CHEBI:194443, position 34)
- AH2 [hydrogen donor]: CHEBI:17499; formula H2R, charge 0; SMILES [H]*[H]
- queuosine(34) in tRNA: GENERIC:18571; reactive part queuosine 5'-phosphate residue (CHEBI:194431, position 34)
- A [hydrogen acceptor]: CHEBI:13193; formula R, charge 0; SMILES *
- H2O [water]: CHEBI:15377; formula H2O, charge 0; SMILES O
Reaction SMILES (left to right): *O[C@H]1[C@@H](O)[C@H](N2C=C(CN[C@@H]3[C@@H](O)[C@@H](O)[C@@H]4O[C@H]34)C3=C2N=C(N)NC3=O)O[C@@H]1COP(*)(=O)[O-].[H]*[H]>>*O[C@H]1[C@@H](O)[C@H](N2C=C(CN[C@H]3C=C[C@H](O)[C@@H]3O)C3=C2N=C(N)NC3=O)O[C@@H]1COP(*)(=O)[O-].*.[H]O[H]
Status: approved, chemically balanced.

Enzymes curated in Swiss-Prot (41 proteins, 41 organisms):
- Bacillus subtilis (strain 168): queG (P97030; experimental; PMID:21502530, PMID:26230193)
- Acinetobacter baylyi (strain ATCC 33305 / BD413 / ADP1): queH (Q6FAK7; by sequence model)
- Alicycliphilus denitrificans (strain DSM 14773 / CIP 107495 / K601): queG (F4G4E2; by sequence model)
- Aliivibrio fischeri (strain ATCC 700601 / ES114) (Vibrio fischeri): queG (Q5E2C3; by sequence model)
- Atelocyanobacterium thalassa (isolate ALOHA): queG (D3ENT3; by sequence model)
- Bacillus anthracis: queG (Q81YT7; by sequence model)
- Bacillus cereus (strain ATCC 14579 / DSM 31 / CCUG 7414 / JCM 2152 / NBRC 15305 / NCIMB 9373 / NCTC 2599 / NRRL B-3711): queG (Q81I72; by sequence model)
- Bordetella pertussis (strain Tohama I / ATCC BAA-589 / NCTC 13251): queH (Q7VYQ1; curator inference; PMID:28128549)
- Burkholderia pseudomallei (strain K96243): queG (Q63WN0; by sequence model)
- Cellulophaga algicola (strain DSM 14237 / IC166 / ACAM 630): queG (E6X4P3; by sequence model)
- Cyclobacterium marinum (strain ATCC 25205 / DSM 745 / LMG 13164 / NCIMB 1802) (Flectobacillus marinus): queG (G0J2F8; by sequence model)
- Dehalococcoides mccartyi (strain ATCC BAA-2266 / KCTC 15142 / 195) (Dehalococcoides ethenogenes (strain 195)): queH (Q3Z8V0; curator inference; PMID:28128549)
- Enterococcus faecalis (strain ATCC 700802 / V583): queG (Q834R1; by sequence model)
- Escherichia coli (strain K12): queG (P39288; by sequence model)
- Flavobacterium psychrophilum (strain ATCC 49511 / DSM 21280 / CIP 103535 / JIP02/86): queG (A6H1G2; by sequence model)
- Francisella cf. novicida (strain Fx1): queG (F4BEN2; by sequence model)
- Gloeobacter violaceus (strain ATCC 29082 / PCC 7421): queG (Q7NKL3; by sequence model)
- Haemophilus influenzae (strain ATCC 51907 / DSM 11121 / KW20 / Rd): queH (P44068; by sequence model)
- Helicobacter pylori (strain ATCC 700392 / 26695) (Campylobacter pylori): queH (O24926; curator inference; PMID:28128549)
- Histophilus somni (strain 129Pt) (Haemophilus somnus): queH (Q0I1Q0; curator inference; PMID:28128549)
- Lactococcus garvieae (strain Lg2) (Enterococcus seriolicida): queG (F9VEN7; by sequence model)
- Leadbetterella byssophila (strain DSM 17132 / JCM 16389 / KACC 11308 / NBRC 106382 / 4M15): queG (E4RUV9; by sequence model)
- Listeria monocytogenes serovar 1/2a (strain ATCC BAA-679 / EGD-e): queG (Q8Y8H0; by sequence model)
- Prochlorococcus marinus (strain NATL2A): queG (Q46I55; by sequence model)
- Pseudomonas aeruginosa (strain ATCC 15692 / DSM 22644 / CIP 104116 / JCM 14847 / LMG 12228 / 1C / PRS 101 / PAO1): queG (Q9HUL4; by sequence model)
- Roseobacter litoralis (strain ATCC 49566 / DSM 6996 / JCM 21268 / NBRC 15278 / OCh 149): queG (F7ZDR3; by sequence model)
- Salmonella typhimurium (strain LT2 / SGSC1412 / ATCC 700720): queG (Q8ZKA8; by sequence model)
- Shewanella oneidensis (strain ATCC 700550 / JCM 31522 / CIP 106686 / LMG 19005 / NCIMB 14063 / MR-1): queG (Q8EAN7; by sequence model)
- Shigella dysenteriae serotype 1 (strain Sd197): queG (Q328E3; by sequence model)
- Staphylococcus aureus (strain Mu50 / ATCC 700699): queH (A0A0H3JUG6; curator inference; PMID:28128549)
- Staphylococcus aureus (strain NCTC 8325 / PS 47): queG (Q2FX88; by sequence model)
- Staphylococcus epidermidis (strain ATCC 12228 / FDA PCI 1200): queH (A0A0H2VKG8; curator inference; PMID:28128549)
- Streptococcus pyogenes serotype M1: queH (Q9A1K3; curator inference; PMID:28128549)
- Synechococcus sp. (strain CC9605): queG (Q3ANP3; by sequence model)
- Synechococcus sp. (strain RCC307): queG (A5GPV1; by sequence model)
- Synechocystis sp. (strain ATCC 27184 / PCC 6803 / Kazusa): queG (P73526; by sequence model)
- Thermosynechococcus vestitus (strain NIES-2133 / IAM M-273 / BP-1): queG (Q8DLA9; by sequence model)
- Thermotoga maritima (strain ATCC 43589 / DSM 3109 / JCM 10099 / NBRC 100826 / MSB8): queH (Q9WZJ0; curator inference; PMID:28128549)
- Vibrio cholerae serotype O1 (strain ATCC 39315 / El Tor Inaba N16961): queG (Q9KV16; by sequence model)
- Xanthomonas campestris pv. campestris (strain ATCC 33913 / DSM 3586 / NCPPB 528 / LMG 568 / P 25): queG (Q8P8E0; by sequence model)
- Yersinia pestis: queG (Q7CKM4; by sequence model)

Literature: PMID:21502530

Enzyme classification: EC 1.17.99.6, epoxyqueuosine reductase
Gene Ontology function: GO:0052693 epoxyqueuosine reductase activity
Cross-references: EcoCyc RXN-12104; MetaCyc RXN-12104
Comment: Works in vitro with methyl viologen. The in vivo reaction takes place with epoxyqueuosine and queuosine bound to tRNA.
Rhea entry RHEA:32159.
